Source: MetaCyc pathway diagram

Processes:
1. chondroitin sulfate C => chondroitin sulfate C + 4-deoxy-β-D-gluc-4-enuronosyl-(1,3)-N-acetyl--D-galactosamine 6-sulfate
   catalysed by: chondroitin sulfate ABC exolyase
2. chondroitin sulfate C => 4-deoxy-β-D-gluc-4-enuronosyl-(1,3)-N-acetyl--D-galactosamine 6-sulfate
   catalysed by: CslA; chondroitin ABC endo-lyase
3. 4-deoxy-β-D-gluc-4-enuronosyl-(1,3)-N-acetyl--D-galactosamine 6-sulfate + H2O => sulfate + H+ + 4-deoxy-β-D-gluc-4-enuronosyl-(1,3)-N-acetyl-D-galactosamine
   catalysed by: chondro-6-sulfatase (needs or is activated by acetate)
4. chondroitin sulfate A => chondroitin sulfate A + 4-deoxy-β-D-gluc-4-enuronosyl-(1,3)-N-acetyl-D-galactosamine 4-sulfate
   catalysed by: chondroitin sulfate ABC exolyase (inhibited by Zn2+)
5. chondroitin sulfate A => 4-deoxy-β-D-gluc-4-enuronosyl-(1,3)-N-acetyl-D-galactosamine 4-sulfate
   catalysed by: chondroitin ABC endo-lyase (inhibited by Ni2+, Fe2+, Zn2+, Cu2+); CslA
6. 4-deoxy-β-D-gluc-4-enuronosyl-(1,3)-N-acetyl-D-galactosamine 4-sulfate + H2O => H+ + sulfate + 4-deoxy-β-D-gluc-4-enuronosyl-(1,3)-N-acetyl-D-galactosamine
   catalysed by: chondro-4-sulfatase
7. H2O + 4-deoxy-β-D-gluc-4-enuronosyl-(1,3)-N-acetyl-D-galactosamine => 4-deoxy-L-threo-hex-4-enopyranuronate + N-acetyl-D-galactosamine
   catalysed by: Ugl
8. H2O + 4-deoxy-β-D-gluc-4-enuronosyl-(1,3)-N-acetyl--D-galactosamine 6-sulfate => N-acetyl-D-galactosamine 6-O-sulfate + 4-deoxy-L-threo-hex-4-enopyranuronate
   catalysed by: Ugl

The pathway described above is: chondroitin sulfate degradation I (bacterial)

Identifier: PWY-6572
